IFITM3 (Homo sapiens): relations recorded in Comparative Toxicogenomics Database
Pathway Commons computed the links between genes from records about chemicals. Many just mean that two genes share a chemical or a treatment in the cited papers.

IFITM3 has its expression controlled by INS [PMID 28628672]; NOG [PMID 27188386]; TGFB1 [PMID 30165855].
IFITM3 is affected by (-)-epigallocatechin 3-gallate [PMID 32512070, 35701726]; 17beta-estradiol [PMID 30165855]; 2,3,7,8-tetrachlorodibenzodioxine [PMID 21570461, 22574217, 26377647, 34747641]; 3-isobutyl-1-methyl-7H-xanthine [PMID 28628672]; 5-aza-2'-deoxycytidine [PMID 19151715]; Arsenic Trioxide [PMID 20458559]; Selenium [PMID 19244175]; Vitamin E [PMID 19244175]; all-trans-retinoic acid [PMID 23724009, 33167477]; antimycin A [PMID 33512557]; aristolochic acid A [PMID 33212167]; azoxystrobin [PMID 33512557]; benzoates [PMID 29472718]; beta-naphthoflavone [PMID 32858204]; bisphenol A [PMID 28628672]; bisphenol F [PMID 28628672]; cadmium atom [PMID 24376830]; cadmium dichloride [PMID 21457566]; chloropicrin [PMID 26352163]; cisplatin [PMID 27392435]; deguelin [PMID 33512557]; deoxynivalenol [PMID 33890134]; dexamethasone [PMID 28628672]; dicrotophos [PMID 28302478]; dorsomorphin [PMID 27188386].
IFITM3 is affected by entinostat [PMID 26272509, 27188386]; erlotinib hydrochloride [PMID 27720938]; folic acid [PMID 11723236]; genistein [PMID 19371625, 32186404]; indometacin [PMID 28628672]; ivermectin [PMID 32959892]; methotrexate [PMID 24449571]; nickel atom [PMID 24768652, 25583101]; ochratoxin A [PMID 29098329]; paracetamol [PMID 22230336, 29067470, 33387578]; phenobarbital [PMID 19159669]; picoxystrobin [PMID 33512557]; prothioconazole [PMID 35048155]; rotenone [PMID 33512557]; silicon dioxide [PMID 25895662]; sodium arsenite [PMID 12727804, 36209798]; sulforaphane [PMID 31838189]; sulindac sulfide [PMID 16184548]; sunitinib [PMID 31533062]; temozolomide [PMID 31758290]; thifluzamide [PMID 33512557]; triclosan [PMID 30510588]; valproic acid [PMID 23179753, 24896083, 24935251, 27188386, 29154799]; zearalenone [PMID 19371625].